almokalant
Homo sapiens, Comparative Toxicogenomics Database, MeSH C074334

Effects on cell and tissue processes:
- almokalant affects cardiac muscle contraction, in Heart Atria (PMID 1279293)
